Reaction: 3'-Phosphoadenylyl sulfate + (22R,23R)-28-Homocastasterone <-> Adenosine 3',5'-bisphosphate + (22R,23R)-28-Homocastasterone 22-O-sulfate (SABIO-RK)

Arabidopsis thaliana: Sulfotransferases (EC 2.8.2).
  - 3'-Phosphoadenylyl sulfate + (22R,23R)-28-Homocastasterone => Adenosine 3',5'-bisphosphate + (22R,23R)-28-Homocastasterone 22-O-sulfate; rate law Michaelis-Menten; recombinant; pH 7.5, 25 °C; Vmax/Km((22R,23R)-28-Homocastasterone) 0.0027 katal M^-1 g^-1, concentration(unknown compound) 0.1 mg/ml, concentration(3'-Phosphoadenylyl sulfate) 5e-06 M, Vmax 1.9e-08 katal g^-1, Km((22R,23R)-28-Homocastasterone) 7e-06 M, concentration((22R,23R)-28-Homocastasterone) 1.4e-06 to 4.9e-05 M
  - (22R,23R)-28-Homocastasterone + 3'-Phosphoadenylyl sulfate => (22R,23R)-28-Homocastasterone 22-O-sulfate + Adenosine 3',5'-bisphosphate; rate law Michaelis-Menten; recombinant; pH 7.5, 25 °C; concentration((22R,23R)-28-Homocastasterone) 4e-06 M, concentration(3'-Phosphoadenylyl sulfate) 1e-07 to 5e-06 M, concentration(unknown compound) 0.1 mg/ml, Km(3'-Phosphoadenylyl sulfate) 4e-07 M